Organism: Salmonella paratyphi C (strain RKS4594)

Sub-pathway: succinate from succinyl-CoA (ligase route)
Step 1 of 1: Succinate--CoA ligase [ADP-forming] subunit beta, gene sucC (SPC_0735), UniProt C0PWE7, EC 6.2.1.5
  succinyl-CoA + ADP + phosphate => succinate + ATP + CoA [RHEA:17661]
  succinyl-CoA + GDP + phosphate => GTP + succinate + CoA [RHEA:22120]
  Cofactors: Mg(2+)
  Evidence for the pathway: by sequence model

Pathway: tricarboxylic acid cycle (carbohydrate metabolism) in Salmonella paratyphi C (strain RKS4594).
